PUF60
Organism: Homo sapiens
Modification: polyubiquitination
Protein name: Poly(U)-binding-splicing factor PUF60

Substrates and sites (the sources may list a subunit or partner of the modifying enzyme):
CTNNB1: Lys666 [SIGNOR; PMID 20181957]; Lys671 [SIGNOR; PMID 20181957]